Chorismate biosynthesis in Thermoplasma acidophilum (strain ATCC 25905 / DSM 1728 / JCM 9062 / NBRC 15155 / AMRC-C165)

Class: Metabolic intermediate biosynthesis

Member: 3-phosphoshikimate 1-carboxyvinyltransferase, gene aroA (Ta0282), UniProt Q9HLE6, EC 2.5.1.19
  3-phosphoshikimate + phosphoenolpyruvate => 5-O-(1-carboxyvinyl)-3-phosphoshikimate + phosphate [RHEA:21256]
  Location: Cytoplasm
  Function: Catalyzes the transfer of the enolpyruvyl moiety of phosphoenolpyruvate (PEP) to the 5-hydroxyl of shikimate-3-phosphate (S3P) to produce enolpyruvyl shikimate-3-phosphate and inorganic phosphate.
  Evidence for the pathway: by sequence model

Sub-pathway: chorismate from D-erythrose 4-phosphate and phosphoenolpyruvate
Step 2 of 7: 3-dehydroquinate synthase, gene aroB (Ta0285), UniProt Q9HLE3, EC 4.2.3.4
  7-phospho-2-dehydro-3-deoxy-D-arabino-heptonate = 3-dehydroquinate + phosphate [RHEA:21968]
  Cofactors: NAD(+), Co(2+), Zn(2+)
  Location: Cytoplasm
  Evidence for the pathway: by similarity
Step 3 of 7: 3-dehydroquinate dehydratase, gene aroD (Ta0116), UniProt Q9HLV9, EC 4.2.1.10
  3-dehydroquinate = 3-dehydroshikimate + H2O [RHEA:21096]
  Function: Involved in the third step of the chorismate pathway, which leads to the biosynthesis of aromatic amino acids. Catalyzes the cis-dehydration of 3-dehydroquinate (DHQ) and introduces the first double bond of the aromatic ring to yield 3-dehydroshikimate.
  Evidence for the pathway: by sequence model
Step 4 of 7: Shikimate dehydrogenase (NADP(+)), gene aroE (Ta0284), UniProt Q9HLE4, EC 1.1.1.25
  shikimate + NADP(+) = 3-dehydroshikimate + NADPH + H(+) [RHEA:17737]
  Function: Involved in the biosynthesis of the chorismate, which leads to the biosynthesis of aromatic amino acids. Catalyzes the reversible NADPH linked reduction of 3-dehydroshikimate (DHSA) to yield shikimate (SA).
  Evidence for the pathway: by sequence model
Step 5 of 7: Shikimate kinase, gene aroK (Ta0283), UniProt Q9HLE5, EC 2.7.1.71
  shikimate + ATP = 3-phosphoshikimate + ADP + H(+) [RHEA:13121]
  Location: Cytoplasm
Step 7 of 7: Chorismate synthase, gene aroC (Ta0824), UniProt Q9HJY7, EC 4.2.3.5
  5-O-(1-carboxyvinyl)-3-phosphoshikimate = chorismate + phosphate [RHEA:21020]
  Cofactors: FMNH2
  Function: Catalyzes the anti-1,4-elimination of the C-3 phosphate and the C-6 proR hydrogen from 5-enolpyruvylshikimate-3-phosphate (EPSP) to yield chorismate, which is the branch point compound that serves as the starting substrate for the three terminal pathways of aromatic amino acid biosynthesis. This reaction introduces a second double bond into the aromatic ring system.
  Evidence for the pathway: by sequence model
